One subsystem of papla-GEM, a genome-scale metabolic model of Papiliotrema laurentii: 26 reactions and 27 genes.

1. adenylosuccinate lyase (AICAR), EC 4.3.2.2
   5'-phosphoribosyl-4-(N-succinocarboxamide)-5-aminoimidazole → AICAR + fumarate  (cytoplasm)
   Genes: PAPLA_04947

2. adenylosuccinate lyase, EC 4.3.2.2
   adenylo-succinate ⇌ AMP + fumarate  (cytoplasm)
   Genes: PAPLA_04947

3. argininosuccinate lyase, EC 4.3.2.1
   (N(omega)-L-arginino)succinic acid ⇌ fumarate + L-arginine  (cytoplasm)
   Genes: PAPLA_01011

4. alanine glyoxylate aminotransferase, EC 2.6.1.44
   glyoxylate + L-alanine → L-glycine + pyruvate  (cytoplasm)
   Genes: PAPLA_04226

5. 4-aminobutyrate transaminase, EC 2.6.1.19
   2-oxoglutarate + gamma-aminobutyrate → L-glutamate + succinic semialdehyde  (cytoplasm)
   Genes: PAPLA_02875

6. aspartate transaminase, EC 2.6.1.1
   2-oxoglutarate + L-aspartate ⇌ L-glutamate + oxaloacetate  (cytoplasm)
   Genes: PAPLA_05474 or PAPLA_05606

7. glutamate dehydrogenase (NAD), EC 1.4.1.2
   H2O + L-glutamate + NAD → 2-oxoglutarate + ammonium + H+ + NADH  (cytoplasm)
   Genes: PAPLA_02490

8. glutamate dehydrogenase (NADP), EC 1.4.1.4
   2-oxoglutarate + ammonium + H+ + NADPH → H2O + L-glutamate + NADP(+)  (cytoplasm)
   Genes: PAPLA_00639

9. glutamine synthetase, EC 6.3.1.2
   ammonium + ATP + L-glutamate → ADP + H+ + L-glutamine + phosphate  (cytoplasm)
   Genes: PAPLA_01645

10. asparagine synthase (glutamine-hydrolysing), EC 6.3.5.4
   ATP + H2O + L-aspartate + L-glutamine → AMP + diphosphate + H+ + L-asparagine + L-glutamate  (cytoplasm)
   Genes: PAPLA_00712

11. L-asparaginase, EC 3.5.1.1
   H2O + L-asparagine → ammonium + L-aspartate  (cytoplasm)
   Genes: PAPLA_03531

12. adenylosuccinate synthase, EC 6.3.4.4
   GTP + IMP + L-aspartate → adenylo-succinate + GDP + 2 H+ + phosphate  (cytoplasm)
   Genes: PAPLA_00362

13. argininosuccinate synthase, EC 6.3.4.5
   ATP + L-aspartate + L-citrulline ⇌ (N(omega)-L-arginino)succinic acid + AMP + diphosphate + H+  (cytoplasm)
   Genes: PAPLA_02542

14. aspartate carbamoyltransferase, EC 2.1.3.2, 6.3.5.5
   carbamoyl phosphate + L-aspartate → H+ + N-carbamoyl-L-aspartate + phosphate  (cytoplasm)
   Genes: PAPLA_00102 or PAPLA_02561 or PAPLA_03057

15. carbamoyl-phosphate synthase (glutamine-hydrolysing), EC 2.1.3.2, 6.3.5.5
   2 ATP + bicarbonate + H2O + L-glutamine → 2 ADP + carbamoyl phosphate + 2 H+ + L-glutamate + phosphate  (cytoplasm)
   Genes: PAPLA_00102 or PAPLA_02561 or PAPLA_03057

16. glutamate synthase (NADH2), EC 1.4.1.14
   2-oxoglutarate + H+ + L-glutamine + NADH → 2 L-glutamate + NAD  (cytoplasm)
   Genes: PAPLA_01292

17. glutamine-fructose-6-phosphate transaminase, EC 2.6.1.16
   D-fructose 6-phosphate + L-glutamine → alpha-D-glucosamine 6-phosphate + L-glutamate  (cytoplasm)
   Genes: PAPLA_03131

18. phosphoribosylpyrophosphate amidotransferase, EC 2.4.2.14
   H2O + L-glutamine + PRPP → 5-phosphoribosylamine + diphosphate + L-glutamate  (cytoplasm)
   Genes: PAPLA_00644

19. succinate-semialdehyde dehydrogenase (NADP), EC 1.2.1.16
   H2O + NADP(+) + succinic semialdehyde → 2 H+ + NADPH + succinate  (cytoplasm)
   Genes: PAPLA_00036 or PAPLA_01760 or PAPLA_02435 or PAPLA_04152 or PAPLA_04722 or PAPLA_05667

20. L-erythro-4-hydroxyglutamate:2-oxoglutarate aminotransferase, EC 2.6.1.1
   2-oxoglutarate + erythro-4-hydroxy-L-glutamic acid → 4-hydroxy-2-oxoglutarate + L-glutamate  (cytoplasm)
   Genes: PAPLA_05474 or PAPLA_05606

21. aspartate transaminase, EC 2.6.1.1
   L-glutamate + oxaloacetate → 2-oxoglutarate + L-aspartate  (mitochondrion)
   Genes: PAPLA_05055 or PAPLA_05474 or PAPLA_05606

22. L-alanine transaminase, EC 2.6.1.2
   2-oxoglutarate + L-alanine ⇌ L-glutamate + pyruvate  (mitochondrion)
   Genes: PAPLA_00451

23. L-erythro-4-hydroxyglutamate:2-oxoglutarate aminotransferase, EC 2.6.1.1
   2-oxoglutarate + erythro-4-hydroxy-L-glutamic acid → 4-hydroxy-2-oxoglutarate + L-glutamate  (mitochondrion)
   Genes: PAPLA_05055 or PAPLA_05474 or PAPLA_05606

24. aspartate transaminase, EC 2.6.1.1
   2-oxoglutarate + L-aspartate ⇌ L-glutamate + oxaloacetate  (peroxisome)
   Genes: PAPLA_05474 or PAPLA_05606

25. tyrosine transaminase, EC 2.6.1.1
   3-(4-hydroxyphenyl)pyruvate + L-glutamate → 2-oxoglutarate + L-tyrosine  (peroxisome)
   Genes: PAPLA_05474 or PAPLA_05606

26. L-erythro-4-hydroxyglutamate:2-oxoglutarate aminotransferase, EC 2.6.1.1
   2-oxoglutarate + erythro-4-hydroxy-L-glutamic acid → 4-hydroxy-2-oxoglutarate + L-glutamate  (peroxisome)
   Genes: PAPLA_05474 or PAPLA_05606

Subsystem: Alanine, aspartate and glutamate metabolism